Metabolic pathways in P
Phenazine redox cycling enhances anaerobic survival in Pseudomonas aeruginosa by facilitating generation of ATP and a proton-motive force. Nathaniel R. Glasser, et al. Mol Microbiol. ;92(2):399-412. PMC4046897, F1

Metabolic pathways in P. aeruginosa. Multiple arrowheads indicate that several reaction steps have been condensed for clarity. Boxes indicate the enzyme that catalyzes each reaction. (A) Glucose oxidation via the Entner-Doudoroff pathway. For clarity, the pathway is abbreviated to the key intermediates of glycolysis. (B) Pyruvate fermentation (). LdhA, lactate dehydrogenase; Pdh, pyruvate dehydrogenase; Pta, phosphate acetyltransferase; AckA, acetate kinase. (C) The arginine deiminase pathway (). ArcA, arginine deiminase; ArcB, ornithine carbamoyltransferase; ArcC, carbamate kinase.
